tanshinone II A sodium sulfonate
Rattus norvegicus, Comparative Toxicogenomics Database, MeSH C024894

Interactions in context:
- tanshinone II A sodium sulfonate promotes the reaction [AGT protein results in increased expression of FOS mRNA] (PMID 18619357, 18846332, 18853116)
- tanshinone II A sodium sulfonate promotes the reaction [AGT protein results in increased expression of JUN mRNA] (PMID 18619357, 18846332)
- tanshinone II A sodium sulfonate inhibits the reaction [Paraquat results in increased expression of BAX mRNA] (PMID 30112919)
- tanshinone II A sodium sulfonate inhibits the reaction [Paraquat results in increased expression of BAX protein] (PMID 30112919)
- tanshinone II A sodium sulfonate inhibits the reaction [Paraquat results in decreased expression of BCL2 protein] (PMID 30112919)
- tanshinone II A sodium sulfonate promotes the reaction [Paraquat results in increased expression of BCL2 mRNA] (PMID 30112919)

Effects on cell and tissue processes:
- tanshinone II A sodium sulfonate inhibits the reaction [Paraquat results in increased apoptotic process], in Myocardium (PMID 30112919)
